Pathway figure: Caffeic Acid, an Allelochemical in Artemisia argyi, Inhibits Weed Growth via Suppression of Mitogen-Activated Protein Kinase Signaling Pathway and the Biosynthesis of Gibberellin and Phytoalexin
Paper: Caffeic Acid, an Allelochemical in Artemisia argyi, Inhibits Weed Growth via Suppression of Mitogen-Activated Protein Kinase Signaling Pathway and the Biosynthesis of Gibberellin and Phytoalexin. Le Chen, et al. Front Plant Sci. 2021;12:802198. PMC8770944, F6

Caption: Gene expression in diterpenoid biosynthesis and MAPK signaling pathways under CA treatment. (A) The biosynthesis of gibberellins (GAs) and phytoalexins; (B) the MAPK-mediated signal transduction pathways of plant hormones. Blue and red bands were used to represent low and high gene expression levels, respectively.
